Pathway figure: Unchaining the beast; insights from structural and evolutionary studies on TGFB secretion, sequestration, and activation
Paper: Unchaining the beast; insights from structural and evolutionary studies on TGFβ secretion, sequestration, and activation. Ian B Robertson, et al. Cytokine Growth Factor Rev. ;24(4):355-372. PMC3780968, Figure 1
Possible Homo sapiens genes, matched automatically to the figure's text: TGFB3, SMAD1, S100A8, TGFB1, SMAD2, FURIN, SMAD3, TGFB2, SMAD4, SMAD7, SMAD5, SMAD9, SMAD6

Caption: A summary of key steps in TGFβ production and signalling. Starting at the bottom left; TGFβ associates with LTBPs inside the cell to form the large latent complex (LLC). After secretion the LLC is localized to ECM fibres via LTBP mediated interactions. Active TGFβ may be released by a number of factors reviewed here. TGFβ can induce down stream signalling by binding its type 1 and type 2 receptors. The canonical signalling pathway involves phosphorylation of R-SMADs by the type I TGFβ receptor. Phosphorylated R-SMADs (pSMAD2/3) interact with SMAD4 and are translocated to the nucleus, where they regulate the transcription of many genes through interactions with CAGA repeat elements. Various nuances of TGFβ signalling have been excluded here for the purposes of simplicity.
